PSMA8
Organism: Homo sapiens
Identifier: Q8TAA3
Protein name: Proteasome subunit alpha-type 8

Regulation collected from pathway and interaction resources:
- Signalling regulators without a cited paper, each activates PSMA8: NEK3, NEK6, NPR2, PRKACA, RPS6KA4, TNNI3K [Wang]
- Signalling regulators without a cited paper, each inhibits PSMA8: SNCA [Wang]
- Small molecules without a cited paper, each acts on PSMA8: 11556711, 25183872, 387447 [CancerDrugsDB]
- Binding partners, no direction known: PSMB7 [HINT, Lit-BM-17, Wang; PMID 17948026, 33961781, 26186194]

Intercellular roles and location: intracellular, transmembrane